PLC-mediated hydrolysis of PIP2
Signed pathway graph from Reactome. Organism: Homo sapiens.

- 1-Phosphatidyl-D-myo-inositol 4,5-bisphosphate activates or gives rise to (+) IP3; 1,2-Diacylglycerol
- PLCG2 activates or gives rise to (+) 1,2-Diacylglycerol

Genes (1): PLCG2